Pathway: L-phenylalanine degradation
Organism: Rhizobium rhizogenes (strain K84 / ATCC BAA-868) (Agrobacterium radiobacter)

Class: Amino-acid degradation

Sub-pathway: acetoacetate and fumarate from L-phenylalanine
Step 4 of 6: Homogentisate 1,2-dioxygenase, gene hmgA (Arad_8212), UniProt B9JHZ9, EC 1.13.11.5
  homogentisate + O2 = 4-maleylacetoacetate + H(+) [RHEA:15449]
  Cofactors: Fe cation
  Evidence for the pathway: by sequence model
